Pathway: galactarate degradation
Organism: Escherichia coli O157:H7 (strain EC4115 / EHEC)

Class: Carbohydrate acid metabolism

Sub-pathway: D-glycerate from galactarate
Step 2 of 3: 5-keto-4-deoxy-D-glucarate aldolase, gene garL (ECH74115_4438), UniProt B5YS14, EC 4.1.2.20
  5-dehydro-4-deoxy-D-glucarate = 2-hydroxy-3-oxopropanoate + pyruvate [RHEA:27726]
  2-dehydro-3-deoxy-D-glucarate = 2-hydroxy-3-oxopropanoate + pyruvate [RHEA:10268]
  Cofactors: Mg(2+)
  Evidence for the pathway: by sequence model
